SynGO synapse annotation of Diaph1
Organism: Mus musculus
Type: Gene Ontology causal activity model
Rationale: Fig.3: "SV Endocytosis Is Driven by Formin-Mediated Actin Assembly and Myosin II Activity in Hippocampal Neurons" - "shRNA-mediated knockdown of the diaphanous-related formin mDia1 (Figures S3C and S3D), a formin isoform present in neurons including synapses (Figures S3E-S3G) and previously implicated in endocytic pathways in non-neuronal cells (Gasman et al., 2003; Levayer et al., 2011), slowed the kinetics of SV endocytosis similar to formin inhibition by SMIFH2 (Figures 3L and 3M). These data indicate that mDia1, and, possibly, other formin family members mediate F-actin assembly to regulate SV endocytosis.". Experimental description: - "Neuronal cultures were prepared by surgically removing the hippocampi from postnatal mice ..."
Gene products: Diaph1

Annotated activities:
1. activity of Diaph1 [PMID 28231467]
   part of: synaptic vesicle endocytosis (occurs in hippocampal formation) [PMID 28231467]